USA1 (SGD:S000004491)
GO-CAM causal activity model. Organism: Saccharomyces cerevisiae S288C.

Annotated activities:
- USA1 has molecular adaptor activity; output Hrd1p ubiquitin ligase ERAD-L complex [PMID 20005842]
- USA1 acts in mRNA splicing, via spliceosome [PMID 11425851]
- USA1 acts in positive regulation of protein autoubiquitination (input HRD1) [PMID 31713515]
- USA1 acts in ERAD pathway [PMID 16873066]
Other statements:
- USA1 (located in endoplasmic reticulum membrane) [PMID 16873066]
- USA1 (located in endoplasmic reticulum) [PMID 26928762]